putative colanic acid biosynthesis acetyltransferase WcaF
KEGG ortholog K03818
Symbol: wcaF
EC: 2.3.1.-

## Pathways
  Exopolysaccharide biosynthesis (map00543)

## Genes in model organisms
  Escherichia coli K-12 MG1655: wcaF
  Synechocystis sp. PCC 6803: slr1084

## Cross-references
  COG: COG0110

## References
  Wang C et al. Colanic acid biosynthesis in Escherichia coli is dependent on lipopolysaccharide structure and glucose availability. Microbiol Res 239:126527 (2020) doi:10.1016/j.micres.2020.126527
